(9Z)-octadecen-1-ol (cpd40364) in ModelSEED biochemistry

formula C18H36O, charge 0; SMILES CCCCCCCC/C=C\CCCCCCCCO; InChIKey ALSTYHKOOCGGFT-KTKRTIGZSA-N

Synonyms: (9Z)-9-octadecen-1-ol; (9Z)-octadec-9-en-1-ol; (Z)-9-octadecenol; (Z)-octadec-9-en-1-ol; (Z)-9-octadecen-1-ol; cis-9-octadecen-1-ol; cis-9-octadecenol; cis-9-octadecenyl alcohol

MetaCyc CPD-25451; ChEBI 73504

Formed in:
- 2 NADPH + 2 H+ + Oleoyl-CoA <=> 2 NADP + CoA + (9Z)-octadecen-1-ol (rxn50493)
Consumed in:
- Oleoyl-CoA + (9Z)-octadecen-1-ol <=> CoA + 1-O-(9Z)-octadecenyl (9Z)-octadecenoate (rxn50783)
- Palmitoylglycerone phosphate + (9Z)-octadecen-1-ol <=> H+ + Palmitate + 1-O-(9Z)-octadecenylglycerone 3-phosphate (rxn51225)